Curated chemical-gene interactions, Comparative Toxicogenomics Database
Organism: Felis catus

Interactions in context:
- [Fatty Acids, Unsaturated co-treated with the compound co-treated with Sodium Glutamate] results in increased expression of ABCC3 mRNA (PMID 22144172)
- [Fatty Acids, Unsaturated co-treated with the compound] results in increased expression of ABCC3 mRNA (PMID 22144172)
- [Fatty Acids, Unsaturated co-treated with the compound co-treated with Sodium Glutamate] results in increased expression of ABCG8 mRNA (PMID 22144172)
- [Fatty Acids, Unsaturated co-treated with the compound] results in increased expression of ABCG8 mRNA (PMID 22144172)
- [Fatty Acids, Unsaturated co-treated with the compound] results in decreased expression of ACLY mRNA (PMID 22144172)
- [Fatty Acids, Unsaturated co-treated with the compound] results in increased expression of ACSBG2 mRNA (PMID 22144172)
- [Fatty Acids, Unsaturated co-treated with the compound] results in increased expression of ACSF2 mRNA (PMID 22144172)
- [Fatty Acids, Unsaturated co-treated with the compound] results in increased expression of ACSL6 mRNA (PMID 22144172)
- [Fatty Acids, Unsaturated co-treated with the compound co-treated with Sodium Glutamate] results in increased expression of AGPAT9 mRNA (PMID 22144172)
- [Fatty Acids, Unsaturated co-treated with the compound] results in increased expression of ALDOA mRNA (PMID 22144172)
- [Fatty Acids, Unsaturated co-treated with the compound] results in decreased expression of APOB mRNA (PMID 22144172)
- [Fatty Acids, Unsaturated co-treated with the compound] results in increased expression of CCR1 mRNA (PMID 22144172)
- [Fatty Acids, Unsaturated co-treated with the compound] results in increased expression of COL4A4 mRNA (PMID 22144172)
- [Fatty Acids, Unsaturated co-treated with the compound] results in increased expression of COL5A3 mRNA (PMID 22144172)
- [Fatty Acids, Unsaturated co-treated with the compound] results in increased expression of COL6A2 mRNA (PMID 22144172)
- [Fatty Acids, Unsaturated co-treated with the compound] results in increased expression of COL6A3 mRNA (PMID 22144172)
- [Fatty Acids, Unsaturated co-treated with the compound] results in increased expression of CYCS mRNA (PMID 22144172)
- [Fatty Acids, Unsaturated co-treated with the compound co-treated with Sodium Glutamate] results in increased expression of CYP7A1 mRNA (PMID 22144172)
- [Fatty Acids, Unsaturated co-treated with the compound] results in increased expression of CYP7A1 mRNA (PMID 22144172)
- [Fatty Acids, Unsaturated co-treated with the compound co-treated with Sodium Glutamate] results in increased expression of DGAT1 mRNA (PMID 22144172)
- [Fatty Acids, Unsaturated co-treated with the compound] results in decreased expression of FASN mRNA (PMID 22144172)
- [Fatty Acids, Unsaturated co-treated with the compound] results in increased expression of FGF1 mRNA (PMID 22144172)
- [Fatty Acids, Unsaturated co-treated with the compound] results in increased expression of FGF20 mRNA (PMID 22144172)
- [Fatty Acids, Unsaturated co-treated with the compound co-treated with Sodium Glutamate] results in increased expression of GK mRNA (PMID 22144172)
- [Fatty Acids, Unsaturated co-treated with the compound] results in increased expression of GPC3 mRNA (PMID 22144172)
- [Fatty Acids, Unsaturated co-treated with the compound] results in increased expression of GPT protein (PMID 22144172)
- [Fatty Acids, Unsaturated co-treated with the compound] results in increased expression of GSTM1 mRNA (PMID 22144172)
- [Fatty Acids, Unsaturated co-treated with the compound] results in increased expression of GSTM4 mRNA (PMID 22144172)
- [Fatty Acids, Unsaturated co-treated with the compound] results in increased expression of GSTM5 mRNA (PMID 22144172)
- [Fatty Acids, Unsaturated co-treated with the compound] results in increased expression of HGF mRNA (PMID 22144172)
- [Fatty Acids, Unsaturated co-treated with the compound] results in increased expression of HK1 mRNA (PMID 22144172)
- [Fatty Acids, Unsaturated co-treated with the compound] results in decreased expression of HMGCR mRNA (PMID 22144172)
- [Fatty Acids, Unsaturated co-treated with the compound] results in increased expression of HSPG2 mRNA (PMID 22144172)
- [Fatty Acids, Unsaturated co-treated with the compound] results in increased expression of IHH mRNA (PMID 22144172)
- [Fatty Acids, Unsaturated co-treated with the compound] results in increased expression of IL2 mRNA (PMID 22144172)
- [Fatty Acids, Unsaturated co-treated with the compound] results in decreased expression of LDLR mRNA (PMID 22144172)
- [Fatty Acids, Unsaturated co-treated with the compound] results in increased expression of MSR1 mRNA (PMID 22144172)
- [Fatty Acids, Unsaturated co-treated with the compound] results in increased expression of MTA2 mRNA (PMID 22144172)
- [Fatty Acids, Unsaturated co-treated with the compound co-treated with Sodium Glutamate] results in increased expression of PCK1 mRNA (PMID 22144172)
- [Fatty Acids, Unsaturated co-treated with the compound] results in increased expression of PCNA mRNA (PMID 22144172)
- Sodium Glutamate inhibits the reaction [[Fatty Acids, Unsaturated co-treated with the compound] results in increased expression of PCNA mRNA] (PMID 22144172)
- [Fatty Acids, Unsaturated co-treated with the compound] results in increased expression of PGAM2 mRNA (PMID 22144172)
- [Fatty Acids, Unsaturated co-treated with the compound] results in increased expression of PGAM5 mRNA (PMID 22144172)
- [Fatty Acids, Unsaturated co-treated with the compound] results in increased expression of PLAU mRNA (PMID 22144172)
- [Fatty Acids, Unsaturated co-treated with the compound] results in increased expression of PPARD mRNA (PMID 22144172)
- [Fatty Acids, Unsaturated co-treated with the compound] results in increased expression of RELA mRNA (PMID 22144172)
- [Fatty Acids, Unsaturated co-treated with the compound] results in increased expression of SIRT1 mRNA (PMID 22144172)
- [Fatty Acids, Unsaturated co-treated with the compound] results in increased expression of SLC2A13 mRNA (PMID 22144172)
- [Fatty Acids, Unsaturated co-treated with the compound] results in increased expression of SMO mRNA (PMID 22144172)
- [Fatty Acids, Unsaturated co-treated with the compound co-treated with Sodium Glutamate] results in increased expression of SREBF1 mRNA (PMID 22144172)
- [Fatty Acids, Unsaturated co-treated with the compound] results in decreased expression of SREBF1 mRNA (PMID 22144172)
- [Fatty Acids, Unsaturated co-treated with the compound] results in increased expression of SYVN1 mRNA (PMID 22144172)
- [Fatty Acids, Unsaturated co-treated with the compound] results in increased expression of XIAP mRNA (PMID 22144172)
- Sodium Glutamate inhibits the reaction [[Fatty Acids, Unsaturated co-treated with the compound] results in increased expression of XIAP mRNA] (PMID 22144172)

Effects on cell and tissue processes:
- [Fatty Acids, Unsaturated co-treated with the compound] results in increased cortisol biosynthetic process, in Serum (PMID 22144172)
- [[Fatty Acids, Unsaturated co-treated with the compound] results in increased cortisol biosynthetic process] which results in increased abundance of Hydrocortisone, in Serum (PMID 22144172)
- [Fatty Acids, Unsaturated co-treated with the compound] affects creatinine metabolic process, in Serum (PMID 22144172)
- [[Fatty Acids, Unsaturated co-treated with the compound] affects creatinine metabolic process] which results in increased abundance of Creatinine, in Serum (PMID 22144172)

Compound: High Fructose Corn Syrup (MeSH D066248)
